A human disease entry

## Genes
AASS (aminoadipate-semialdehyde synthase)

## Pathways
Lysine degradation (hsa00310)

## Networks
Lysine degradation (nt06036)

This disease is Hyperlysinemia.
KEGG disease H00188
Category: Inherited metabolic disorder

Hyperlysinemia is an autosomal recessive metabolic disorder caused by aminoadipate-semialdehyde synthase deficiency and characterized by an abnormal increase of lysine in the blood.

## Classification
Human diseases in ICD-11 classification > 05 Endocrine, nutritional or metabolic diseases > Metabolic disorders > Inborn errors of metabolism > 5C50  Inborn errors of amino acid or other organic acid metabolism
Pathway-based classification of diseases > Amino acid metabolism > nt06036  Lysine degradation

## Cross-references
ICD-11: 5C50.4
MeSH: D020167
OMIM: 238700

## References
Sacksteder KA et al. Identification of the alpha-aminoadipic semialdehyde synthase gene, which is defective in familial hyperlysinemia. Am J Hum Genet 66:1736-43 (2000) doi:10.1086/302919
